Organism: Bos taurus
Type: enzyme
General function: Involved in mu-opioid receptor activity
Specific function: Receptor for endogenous opioids such as beta-endorphin and endomorphin. Receptor for natural and synthetic opioids including morphine, heroin, DAMGO, fentanyl, etorphine, buprenorphin and methadone (PubMed:10581406). Agonist binding to the receptor induces coupling to an inactive GDP-bound heterotrimeric G-protein complex and subsequent exchange of GDP for GTP in the G-protein alpha subunit leading to dissociation of the G-protein complex with the free GTP-bound G-protein alpha and the G-protein beta-gamma dimer activating downstream cellular effectors. The agonist- and cell type-specific activity is predominantly coupled to pertussis toxin-sensitive G(i) and G(o) G alpha proteins, GNAI1, GNAI2, GNAI3 and GNAO1, and to a lesser extent to pertussis toxin-insensitive G alpha proteins GNAZ and GNA15. They mediate an array of downstream cellular responses, including inhibition of adenylate cyclase activity and both N-type and L-type calcium channels, activation of inward rectifying potassium channels, mitogen-activated protein kinase (MAPK), phospholipase C (PLC), phosphoinositide/protein kinase (PKC), phosphoinositide 3-kinase (PI3K) and regulation of NF-kappa-B. Also couples to adenylate cyclase stimulatory G alpha proteins. The selective temporal coupling to G-proteins and subsequent signaling can be regulated by RGSZ proteins, such as RGS9, RGS17 and RGS4. Phosphorylation by members of the GPRK subfamily of Ser/Thr protein kinases and association with beta-arrestins is involved in short-term receptor desensitization. Beta-arrestins associate with the GPRK-phosphorylated receptor and uncouple it from the G-protein thus terminating signal transduction. The phosphorylated receptor is internalized through endocytosis via clathrin-coated pits which involves beta-arrestins. The activation of the ERK pathway occurs either in a G-protein-dependent or a beta-arrestin-dependent manner and is regulated by agonist-specific receptor phosphorylation. Acts as a class A G-protein coupled receptor (GPCR) which dissociates from beta-arrestin at or near the plasma membrane and undergoes rapid recycling. Receptor down-regulation pathways are varying with the agonist and occur dependent or independent of G-protein coupling. Endogenous ligands induce rapid desensitization, endocytosis and recycling. Heterooligomerization with other GPCRs can modulate agonist binding, signaling and trafficking properties. Involved in neurogenesis (By similarity).

Associated metabolites:
Potassium

Protein: Mu-type opioid receptor (gene OPRM1, UniProt P79350, BMDBP02651)